Organism: Clostridium kluyveri DSM 555
Source: RegPrecise 3
Regulator type: Transcription factor
Regulation mode: repressor (activator)
Size: 30 genes in 13 operons
Method: comparative genomics reconstruction; positions are relative to the first gene's start codon

Regulated operons:
Operon clpB
  Site: AAGAAAAAGTTTTATG at -30 (score 4.2)
  clpB (CKL_2702): ATP-dependent chaperone ClpB
Operon CKL_0783-aroF-tyrA-aroB-aroA-aroC-pheA-aroE-aroK
  Sites: TTATAAAAATTTTAAA at -205 (score 4.2); ATGAAAAAATATAAAA at -177 (score 4.2); TAAAAAATGTTATAAT at -142 (score 4.2)
  CKL_0783: Hypothetical protein
  aroF (CKL_0784): 2-keto-3-deoxy-D-arabino-heptulosonate-7-phosphate synthase I beta (EC 2.5.1.54)
  tyrA (CKL_0785): Prephenate and/or arogenate dehydrogenase (unknown specificity) (EC 1.3.1.12)(EC 1.3.1.43)
  aroB (CKL_0786): 3-dehydroquinate synthase (EC 4.2.3.4)
  aroA (CKL_0787): 5-enolpyruvylshikimate-3-phosphate synthase (EC 2.5.1.19)
  aroC (CKL_0788): Chorismate synthase (EC 4.2.3.5)
  pheA (CKL_0789): Chorismate mutase I (EC 5.4.99.5) / Prephenate dehydratase (EC 4.2.1.51) # AroHI/PheAIp/ACT domain
  aroE (CKL_0790): Chorismate mutase I (EC 5.4.99.5) / Shikimate 5-dehydrogenase I alpha (EC 1.1.1.25)
  aroK (CKL_0791): Shikimate kinase I (EC 2.7.1.71)
Operon CKL_2172-CKL_2171
  Site: TTTAAAATTATTATAT at -77 (score 4.1)
  CKL_2172: Uncharacterized ABC transporter, ATP-binding protein
  CKL_2171: Uncharacterized ABC transporter, ATP-binding and permease protein
Operon pykA
  Sites: ATAAAAAAAATAAAAT at -127 (score 4.1); TTGAAATAATTTTAAT at -107 (score 4.3)
  pykA (CKL_0447): Pyruvate carboxyl transferase (EC 6.4.1.1)
Operon ytxC
  Site: ATTATAATTTTTTAAT at -195 (score 4.1)
  ytxC (CKL_3197): Putative sporulation protein YtxC
Operon yrvJ
  Site: TTAAAAAAGTTTTAAT at -174 (score 4.6)
  yrvJ (CKL_0782): N-acetylmuramoyl-L-alanine amidase
Operon livH-livM-livG-livF-livK
  Site: ATGTAAAAATTTATTT at -55 (score 4.4)
  livH (CKL_2743): High-affinity branched-chain amino acid transport system permease protein (TC 3.A.1.4.1)
  livM (CKL_2742): Branched-chain amino acid transport system permease protein (TC 3.A.1.4.1)
  livG (CKL_2741): Branched-chain amino acid transport ATP-binding protein (TC 3.A.1.4.1)
  livF (CKL_2740): Branched-chain amino acid transport ATP-binding protein (TC 3.A.1.4.1)
  livK (CKL_2739): Branched-chain amino acid ABC transporter, amino acid-binding protein (TC 3.A.1.4.1)
Operon kdpA-kdpB
  Site: TAGAAAATATTTCAAA at -327 (score 4)
  kdpA (CKL_1471): Potassium-transporting ATPase A chain (EC 3.6.3.12) (TC 3.A.3.7.1)
  kdpB (CKL_1472): Potassium-transporting ATPase B chain (EC 3.6.3.12) (TC 3.A.3.7.1)
Operon pbp
  Site: ATTTAAATAATTTATT at -154 (score 4.2)
  pbp (CKL_2732): Penicillin-binding protein
Operon CKL_2838
  Site: TTAAAAAAGTTTAAAA at -133 (score 4.5)
  CKL_2838: Metal-dependent hydrolase of the beta-lactamase superfamily II
Operon serB-CKL_1552
  Site: TTTTAAAAAATATATT at -113 (score 4)
  serB (CKL_1551): Phosphoserine phosphatase (EC 3.1.3.3)
  CKL_1552: Hypothetical protein
Operon lrgA-lrgB
  Site: AAGTAAATGATATCAT at -217 (score 4.3)
  lrgA (CKL_2031): Antiholin-like protein LrgA
  lrgB (CKL_2030): LrgA-associated membrane protein LrgB
Operon CKL_1779-mpg
  Site: AAGATAAAATTTATAA at -32 (score 4)
  CKL_1779: Predicted glycogen synthase (EC 2.4.1.11)
  mpg (CKL_1778): Mannose-1-phosphate guanylyltransferase (EC 2.7.7.13 ) / Phosphomannomutase (EC 5.4.2.8)

Regulon: CcpA regulon
Biological process: Carbohydrate metabolism
Effector: HPr, phosphocarrier protein
Regulator family: LacI
Regulator locus tag: CKL_3751
Regulog: CcpA - Clostridia-1
